phosalone
Xenopus laevis, Comparative Toxicogenomics Database, MeSH C003117

Interactions in context:
- phosalone inhibits the reaction [[6-fluorotestosterone co-treated with Norgestrel] binds to and results in increased activity of AR.L protein] (PMID 33049310)
